Curated chemical-gene interactions, Comparative Toxicogenomics Database (part 16 of 31)
Organism: Homo sapiens

- [INS protein co-treated with Dexamethasone co-treated with 1-Methyl-3-isobutylxanthine co-treated with the compound co-treated with bisphenol A] results in decreased expression of VAT1 mRNA (PMID 28628672)
- [INS protein co-treated with Dexamethasone co-treated with 1-Methyl-3-isobutylxanthine co-treated with the compound co-treated with bisphenol A] results in decreased expression of VCAN mRNA (PMID 28628672)
- [INS protein co-treated with Dexamethasone co-treated with 1-Methyl-3-isobutylxanthine co-treated with the compound co-treated with bisphenol A] results in decreased expression of VDAC2 mRNA (PMID 28628672)
- [INS protein co-treated with Dexamethasone co-treated with 1-Methyl-3-isobutylxanthine co-treated with the compound co-treated with bisphenol A] results in decreased expression of VIM mRNA (PMID 28628672)
- [INS protein co-treated with Dexamethasone co-treated with 1-Methyl-3-isobutylxanthine co-treated with the compound co-treated with bisphenol A] results in decreased expression of VPS41 mRNA (PMID 28628672)
- [INS protein co-treated with Dexamethasone co-treated with 1-Methyl-3-isobutylxanthine co-treated with the compound co-treated with bisphenol A] results in decreased expression of WDFY3 mRNA (PMID 28628672)
- [INS protein co-treated with Dexamethasone co-treated with 1-Methyl-3-isobutylxanthine co-treated with the compound co-treated with bisphenol A] results in decreased expression of WDHD1 mRNA (PMID 28628672)
- [INS protein co-treated with Dexamethasone co-treated with 1-Methyl-3-isobutylxanthine co-treated with the compound co-treated with bisphenol A] results in decreased expression of WDR59 mRNA (PMID 28628672)
- [INS protein co-treated with Dexamethasone co-treated with 1-Methyl-3-isobutylxanthine co-treated with the compound co-treated with bisphenol A] results in decreased expression of WDR74 mRNA (PMID 28628672)
- [INS protein co-treated with Dexamethasone co-treated with 1-Methyl-3-isobutylxanthine co-treated with the compound co-treated with bisphenol A] results in decreased expression of WRAP53 mRNA (PMID 28628672)
- [INS protein co-treated with Dexamethasone co-treated with 1-Methyl-3-isobutylxanthine co-treated with the compound co-treated with bisphenol A] results in decreased expression of XPO6 mRNA (PMID 28628672)
- [INS protein co-treated with Dexamethasone co-treated with 1-Methyl-3-isobutylxanthine co-treated with the compound co-treated with bisphenol A] results in decreased expression of YBX1 mRNA (PMID 28628672)
- [INS protein co-treated with Dexamethasone co-treated with 1-Methyl-3-isobutylxanthine co-treated with the compound co-treated with bisphenol A] results in decreased expression of YBX3 mRNA (PMID 28628672)
- [INS protein co-treated with Dexamethasone co-treated with 1-Methyl-3-isobutylxanthine co-treated with the compound co-treated with bisphenol A] results in decreased expression of YDJC mRNA (PMID 28628672)
- [INS protein co-treated with Dexamethasone co-treated with 1-Methyl-3-isobutylxanthine co-treated with the compound co-treated with bisphenol A] results in decreased expression of ZBTB20 mRNA (PMID 28628672)
- [INS protein co-treated with Dexamethasone co-treated with 1-Methyl-3-isobutylxanthine co-treated with the compound co-treated with bisphenol A] results in decreased expression of ZDHHC21 mRNA (PMID 28628672)
- [INS protein co-treated with Dexamethasone co-treated with 1-Methyl-3-isobutylxanthine co-treated with the compound co-treated with bisphenol A] results in decreased expression of ZFC3H1 mRNA (PMID 28628672)
- [INS protein co-treated with Dexamethasone co-treated with 1-Methyl-3-isobutylxanthine co-treated with the compound co-treated with bisphenol A] results in decreased expression of ZFHX4 mRNA (PMID 28628672)
- [INS protein co-treated with Dexamethasone co-treated with 1-Methyl-3-isobutylxanthine co-treated with the compound co-treated with bisphenol A] results in decreased expression of ZMIZ1 mRNA (PMID 28628672)
- [INS protein co-treated with Dexamethasone co-treated with 1-Methyl-3-isobutylxanthine co-treated with the compound co-treated with bisphenol A] results in decreased expression of ZMYM2 mRNA (PMID 28628672)
- [INS protein co-treated with Dexamethasone co-treated with 1-Methyl-3-isobutylxanthine co-treated with the compound co-treated with bisphenol A] results in decreased expression of ZMYND8 mRNA (PMID 28628672)
- [INS protein co-treated with Dexamethasone co-treated with 1-Methyl-3-isobutylxanthine co-treated with the compound co-treated with bisphenol A] results in decreased expression of ZNF273 mRNA (PMID 28628672)
- [INS protein co-treated with Dexamethasone co-treated with 1-Methyl-3-isobutylxanthine co-treated with the compound co-treated with bisphenol A] results in decreased expression of ZNF324 mRNA (PMID 28628672)
- [INS protein co-treated with Dexamethasone co-treated with 1-Methyl-3-isobutylxanthine co-treated with the compound co-treated with bisphenol A] results in decreased expression of ZNF430 mRNA (PMID 28628672)
- [INS protein co-treated with Dexamethasone co-treated with 1-Methyl-3-isobutylxanthine co-treated with the compound co-treated with bisphenol A] results in decreased expression of ZNF493 mRNA (PMID 28628672)
- [INS protein co-treated with Dexamethasone co-treated with 1-Methyl-3-isobutylxanthine co-treated with the compound co-treated with bisphenol A] results in decreased expression of ZNF562 mRNA (PMID 28628672)
- [INS protein co-treated with Dexamethasone co-treated with 1-Methyl-3-isobutylxanthine co-treated with the compound co-treated with bisphenol A] results in decreased expression of ZNF600 mRNA (PMID 28628672)
- [INS protein co-treated with Dexamethasone co-treated with 1-Methyl-3-isobutylxanthine co-treated with the compound co-treated with bisphenol A] results in decreased expression of ZNF875 mRNA (PMID 28628672)
- [INS protein co-treated with Dexamethasone co-treated with 1-Methyl-3-isobutylxanthine co-treated with the compound co-treated with bisphenol A] results in decreased expression of ZNRF1 mRNA (PMID 28628672)
- [INS protein co-treated with Dexamethasone co-treated with 1-Methyl-3-isobutylxanthine co-treated with the compound co-treated with bisphenol A] results in decreased expression of ZPR1 mRNA (PMID 28628672)
- [INS protein co-treated with Dexamethasone co-treated with 1-Methyl-3-isobutylxanthine co-treated with the compound co-treated with bisphenol A] results in increased expression of INSIG2 mRNA (PMID 28628672)
- [INS protein co-treated with Dexamethasone co-treated with 1-Methyl-3-isobutylxanthine co-treated with the compound co-treated with bisphenol A] results in increased expression of IPO7 mRNA (PMID 28628672)
- [INS protein co-treated with Dexamethasone co-treated with 1-Methyl-3-isobutylxanthine co-treated with the compound co-treated with bisphenol A] results in increased expression of IRF4 mRNA (PMID 28628672)
- [INS protein co-treated with Dexamethasone co-treated with 1-Methyl-3-isobutylxanthine co-treated with the compound co-treated with bisphenol A] results in increased expression of IRF5 mRNA (PMID 28628672)
- [INS protein co-treated with Dexamethasone co-treated with 1-Methyl-3-isobutylxanthine co-treated with the compound co-treated with bisphenol A] results in increased expression of ISCU mRNA (PMID 28628672)
- [INS protein co-treated with Dexamethasone co-treated with 1-Methyl-3-isobutylxanthine co-treated with the compound co-treated with bisphenol A] results in increased expression of ISLR mRNA (PMID 28628672)
- [INS protein co-treated with Dexamethasone co-treated with 1-Methyl-3-isobutylxanthine co-treated with the compound co-treated with bisphenol A] results in increased expression of ITGB2 mRNA (PMID 28628672)
- [INS protein co-treated with Dexamethasone co-treated with 1-Methyl-3-isobutylxanthine co-treated with the compound co-treated with bisphenol A] results in increased expression of ITM2A mRNA (PMID 28628672)
- [INS protein co-treated with Dexamethasone co-treated with 1-Methyl-3-isobutylxanthine co-treated with the compound co-treated with bisphenol A] results in increased expression of JADE1 mRNA (PMID 28628672)
- [INS protein co-treated with Dexamethasone co-treated with 1-Methyl-3-isobutylxanthine co-treated with the compound co-treated with bisphenol A] results in increased expression of JAG1 mRNA (PMID 28628672)
- [INS protein co-treated with Dexamethasone co-treated with 1-Methyl-3-isobutylxanthine co-treated with the compound co-treated with bisphenol A] results in increased expression of JAM3 mRNA (PMID 28628672)
- [INS protein co-treated with Dexamethasone co-treated with 1-Methyl-3-isobutylxanthine co-treated with the compound co-treated with bisphenol A] results in increased expression of JAZF1 mRNA (PMID 28628672)
- [INS protein co-treated with Dexamethasone co-treated with 1-Methyl-3-isobutylxanthine co-treated with the compound co-treated with bisphenol A] results in increased expression of JDP2 mRNA (PMID 28628672)
- [INS protein co-treated with Dexamethasone co-treated with 1-Methyl-3-isobutylxanthine co-treated with the compound co-treated with bisphenol A] results in increased expression of KAT14 mRNA (PMID 28628672)
- [INS protein co-treated with Dexamethasone co-treated with 1-Methyl-3-isobutylxanthine co-treated with the compound co-treated with bisphenol A] results in increased expression of KATNIP mRNA (PMID 28628672)
- [INS protein co-treated with Dexamethasone co-treated with 1-Methyl-3-isobutylxanthine co-treated with the compound co-treated with bisphenol A] results in increased expression of KAZALD1 mRNA (PMID 28628672)
- [INS protein co-treated with Dexamethasone co-treated with 1-Methyl-3-isobutylxanthine co-treated with the compound co-treated with bisphenol A] results in increased expression of KBTBD7 mRNA (PMID 28628672)
- [INS protein co-treated with Dexamethasone co-treated with 1-Methyl-3-isobutylxanthine co-treated with the compound co-treated with bisphenol A] results in increased expression of KCNJ12 mRNA (PMID 28628672)
- [INS protein co-treated with Dexamethasone co-treated with 1-Methyl-3-isobutylxanthine co-treated with the compound co-treated with bisphenol A] results in increased expression of KCTD10 mRNA (PMID 28628672)
- [INS protein co-treated with Dexamethasone co-treated with 1-Methyl-3-isobutylxanthine co-treated with the compound co-treated with bisphenol A] results in increased expression of KIF7 mRNA (PMID 28628672)
- [INS protein co-treated with Dexamethasone co-treated with 1-Methyl-3-isobutylxanthine co-treated with the compound co-treated with bisphenol A] results in increased expression of KLF9 mRNA (PMID 28628672)
- [INS protein co-treated with Dexamethasone co-treated with 1-Methyl-3-isobutylxanthine co-treated with the compound co-treated with bisphenol A] results in increased expression of KLHDC9 mRNA (PMID 28628672)
- [INS protein co-treated with Dexamethasone co-treated with 1-Methyl-3-isobutylxanthine co-treated with the compound co-treated with bisphenol A] results in increased expression of KLHL10 mRNA (PMID 28628672)
- [INS protein co-treated with Dexamethasone co-treated with 1-Methyl-3-isobutylxanthine co-treated with the compound co-treated with bisphenol A] results in increased expression of KLHL29 mRNA (PMID 28628672)
- [INS protein co-treated with Dexamethasone co-treated with 1-Methyl-3-isobutylxanthine co-treated with the compound co-treated with bisphenol A] results in increased expression of KLHL9 mRNA (PMID 28628672)
- [INS protein co-treated with Dexamethasone co-treated with 1-Methyl-3-isobutylxanthine co-treated with the compound co-treated with bisphenol A] results in increased expression of KLRG1 mRNA (PMID 28628672)
- [INS protein co-treated with Dexamethasone co-treated with 1-Methyl-3-isobutylxanthine co-treated with the compound co-treated with bisphenol A] results in increased expression of KPNA5 mRNA (PMID 28628672)
- [INS protein co-treated with Dexamethasone co-treated with 1-Methyl-3-isobutylxanthine co-treated with the compound co-treated with bisphenol A] results in increased expression of KPNA6 mRNA (PMID 28628672)
- [INS protein co-treated with Dexamethasone co-treated with 1-Methyl-3-isobutylxanthine co-treated with the compound co-treated with bisphenol A] results in increased expression of L3MBTL3 mRNA (PMID 28628672)
- [INS protein co-treated with Dexamethasone co-treated with 1-Methyl-3-isobutylxanthine co-treated with the compound co-treated with bisphenol A] results in increased expression of LAMC2 mRNA (PMID 28628672)
- [INS protein co-treated with Dexamethasone co-treated with 1-Methyl-3-isobutylxanthine co-treated with the compound co-treated with bisphenol A] results in increased expression of LARP7 mRNA (PMID 28628672)
- [INS protein co-treated with Dexamethasone co-treated with 1-Methyl-3-isobutylxanthine co-treated with the compound co-treated with bisphenol A] results in increased expression of LBR mRNA (PMID 28628672)
- [INS protein co-treated with Dexamethasone co-treated with 1-Methyl-3-isobutylxanthine co-treated with the compound co-treated with bisphenol A] results in increased expression of LDB2 mRNA (PMID 28628672)
- [INS protein co-treated with Dexamethasone co-treated with 1-Methyl-3-isobutylxanthine co-treated with the compound co-treated with bisphenol A] results in increased expression of LEAP2 mRNA (PMID 28628672)
- [INS protein co-treated with Dexamethasone co-treated with 1-Methyl-3-isobutylxanthine co-treated with the compound co-treated with bisphenol A] results in increased expression of LHFPL2 mRNA (PMID 28628672)
- [INS protein co-treated with Dexamethasone co-treated with 1-Methyl-3-isobutylxanthine co-treated with the compound co-treated with bisphenol A] results in increased expression of LHFPL3 mRNA (PMID 28628672)
- [INS protein co-treated with Dexamethasone co-treated with 1-Methyl-3-isobutylxanthine co-treated with the compound co-treated with bisphenol A] results in increased expression of LHFPL6 mRNA (PMID 28628672)
- [INS protein co-treated with Dexamethasone co-treated with 1-Methyl-3-isobutylxanthine co-treated with the compound co-treated with bisphenol A] results in increased expression of LHPP mRNA (PMID 28628672)
- [INS protein co-treated with Dexamethasone co-treated with 1-Methyl-3-isobutylxanthine co-treated with the compound co-treated with bisphenol A] results in increased expression of LIFR mRNA (PMID 28628672)
- [INS protein co-treated with Dexamethasone co-treated with 1-Methyl-3-isobutylxanthine co-treated with the compound co-treated with bisphenol A] results in increased expression of LINC00339 mRNA (PMID 28628672)
- [INS protein co-treated with Dexamethasone co-treated with 1-Methyl-3-isobutylxanthine co-treated with the compound co-treated with bisphenol A] results in increased expression of LIPC mRNA (PMID 28628672)
- [INS protein co-treated with Dexamethasone co-treated with 1-Methyl-3-isobutylxanthine co-treated with the compound co-treated with bisphenol A] results in increased expression of LOH12CR2 mRNA (PMID 28628672)
- [INS protein co-treated with Dexamethasone co-treated with 1-Methyl-3-isobutylxanthine co-treated with the compound co-treated with bisphenol A] results in increased expression of LPCAT2 mRNA (PMID 28628672)
- [INS protein co-treated with Dexamethasone co-treated with 1-Methyl-3-isobutylxanthine co-treated with the compound co-treated with bisphenol A] results in increased expression of LRPAP1 mRNA (PMID 28628672)
- [INS protein co-treated with Dexamethasone co-treated with 1-Methyl-3-isobutylxanthine co-treated with the compound co-treated with bisphenol A] results in increased expression of LRRC42 mRNA (PMID 28628672)
- [INS protein co-treated with Dexamethasone co-treated with 1-Methyl-3-isobutylxanthine co-treated with the compound co-treated with bisphenol A] results in increased expression of LRRN3 mRNA (PMID 28628672)
- [INS protein co-treated with Dexamethasone co-treated with 1-Methyl-3-isobutylxanthine co-treated with the compound co-treated with bisphenol A] results in increased expression of LSM5 mRNA (PMID 28628672)
- [INS protein co-treated with Dexamethasone co-treated with 1-Methyl-3-isobutylxanthine co-treated with the compound co-treated with bisphenol A] results in increased expression of LUM mRNA (PMID 28628672)
- [INS protein co-treated with Dexamethasone co-treated with 1-Methyl-3-isobutylxanthine co-treated with the compound co-treated with bisphenol A] results in increased expression of LYRM7 mRNA (PMID 28628672)
- [INS protein co-treated with Dexamethasone co-treated with 1-Methyl-3-isobutylxanthine co-treated with the compound co-treated with bisphenol A] results in increased expression of LZIC mRNA (PMID 28628672)
- [INS protein co-treated with Dexamethasone co-treated with 1-Methyl-3-isobutylxanthine co-treated with the compound co-treated with bisphenol A] results in increased expression of LZTS2 mRNA (PMID 28628672)
- [INS protein co-treated with Dexamethasone co-treated with 1-Methyl-3-isobutylxanthine co-treated with the compound co-treated with bisphenol A] results in increased expression of MAF1 mRNA (PMID 28628672)
- [INS protein co-treated with Dexamethasone co-treated with 1-Methyl-3-isobutylxanthine co-treated with the compound co-treated with bisphenol A] results in increased expression of MAGEH1 mRNA (PMID 28628672)
- [INS protein co-treated with Dexamethasone co-treated with 1-Methyl-3-isobutylxanthine co-treated with the compound co-treated with bisphenol A] results in increased expression of MAGT1 mRNA (PMID 28628672)
- [INS protein co-treated with Dexamethasone co-treated with 1-Methyl-3-isobutylxanthine co-treated with the compound co-treated with bisphenol A] results in increased expression of MALL mRNA (PMID 28628672)
- [INS protein co-treated with Dexamethasone co-treated with 1-Methyl-3-isobutylxanthine co-treated with the compound co-treated with bisphenol A] results in increased expression of MAN1A2 mRNA (PMID 28628672)
- [INS protein co-treated with Dexamethasone co-treated with 1-Methyl-3-isobutylxanthine co-treated with the compound co-treated with bisphenol A] results in increased expression of MAN2A2 mRNA (PMID 28628672)
- [INS protein co-treated with Dexamethasone co-treated with 1-Methyl-3-isobutylxanthine co-treated with the compound co-treated with bisphenol A] results in increased expression of MANBA mRNA (PMID 28628672)
- [INS protein co-treated with Dexamethasone co-treated with 1-Methyl-3-isobutylxanthine co-treated with the compound co-treated with bisphenol A] results in increased expression of MANF mRNA (PMID 28628672)
- [INS protein co-treated with Dexamethasone co-treated with 1-Methyl-3-isobutylxanthine co-treated with the compound co-treated with bisphenol A] results in increased expression of MAP1LC3BP1 mRNA (PMID 28628672)
- [INS protein co-treated with Dexamethasone co-treated with 1-Methyl-3-isobutylxanthine co-treated with the compound co-treated with bisphenol A] results in increased expression of MAP1LC3C mRNA (PMID 28628672)
- [INS protein co-treated with Dexamethasone co-treated with 1-Methyl-3-isobutylxanthine co-treated with the compound co-treated with bisphenol A] results in increased expression of MAP2K5 mRNA (PMID 28628672)
- [INS protein co-treated with Dexamethasone co-treated with 1-Methyl-3-isobutylxanthine co-treated with the compound co-treated with bisphenol A] results in increased expression of MAP3K20 mRNA (PMID 28628672)
- [INS protein co-treated with Dexamethasone co-treated with 1-Methyl-3-isobutylxanthine co-treated with the compound co-treated with bisphenol A] results in increased expression of MAPKAP1 mRNA (PMID 28628672)
- [INS protein co-treated with Dexamethasone co-treated with 1-Methyl-3-isobutylxanthine co-treated with the compound co-treated with bisphenol A] results in increased expression of MARCKSL1 mRNA (PMID 28628672)
- [INS protein co-treated with Dexamethasone co-treated with 1-Methyl-3-isobutylxanthine co-treated with the compound co-treated with bisphenol A] results in increased expression of MARCKS mRNA (PMID 28628672)
- [INS protein co-treated with Dexamethasone co-treated with 1-Methyl-3-isobutylxanthine co-treated with the compound co-treated with bisphenol A] results in increased expression of MATN2 mRNA (PMID 28628672)
- [INS protein co-treated with Dexamethasone co-treated with 1-Methyl-3-isobutylxanthine co-treated with the compound co-treated with bisphenol A] results in increased expression of MBTPS1 mRNA (PMID 28628672)
- [INS protein co-treated with Dexamethasone co-treated with 1-Methyl-3-isobutylxanthine co-treated with the compound co-treated with bisphenol A] results in increased expression of MCEE mRNA (PMID 28628672)
- [INS protein co-treated with Dexamethasone co-treated with 1-Methyl-3-isobutylxanthine co-treated with the compound co-treated with bisphenol A] results in increased expression of MCF2L mRNA (PMID 28628672)
- [INS protein co-treated with Dexamethasone co-treated with 1-Methyl-3-isobutylxanthine co-treated with the compound co-treated with bisphenol A] results in increased expression of MDGA1 mRNA (PMID 28628672)
- [INS protein co-treated with Dexamethasone co-treated with 1-Methyl-3-isobutylxanthine co-treated with the compound co-treated with bisphenol A] results in increased expression of MDM1 mRNA (PMID 28628672)
- [INS protein co-treated with Dexamethasone co-treated with 1-Methyl-3-isobutylxanthine co-treated with the compound co-treated with bisphenol A] results in increased expression of MED14OS mRNA (PMID 28628672)
- [INS protein co-treated with Dexamethasone co-treated with 1-Methyl-3-isobutylxanthine co-treated with the compound co-treated with bisphenol A] results in increased expression of MED18 mRNA (PMID 28628672)
- [INS protein co-treated with Dexamethasone co-treated with 1-Methyl-3-isobutylxanthine co-treated with the compound co-treated with bisphenol A] results in increased expression of MED26 mRNA (PMID 28628672)
- [INS protein co-treated with Dexamethasone co-treated with 1-Methyl-3-isobutylxanthine co-treated with the compound co-treated with bisphenol A] results in increased expression of MEF2C mRNA (PMID 28628672)
- [INS protein co-treated with Dexamethasone co-treated with 1-Methyl-3-isobutylxanthine co-treated with the compound co-treated with bisphenol A] results in increased expression of MEIS3 mRNA (PMID 28628672)
- [INS protein co-treated with Dexamethasone co-treated with 1-Methyl-3-isobutylxanthine co-treated with the compound co-treated with bisphenol A] results in increased expression of MFAP4 mRNA (PMID 28628672)
- [INS protein co-treated with Dexamethasone co-treated with 1-Methyl-3-isobutylxanthine co-treated with the compound co-treated with bisphenol A] results in increased expression of MGARP mRNA (PMID 28628672)
- [INS protein co-treated with Dexamethasone co-treated with 1-Methyl-3-isobutylxanthine co-treated with the compound co-treated with bisphenol A] results in increased expression of MGP mRNA (PMID 28628672)
- [INS protein co-treated with Dexamethasone co-treated with 1-Methyl-3-isobutylxanthine co-treated with the compound co-treated with bisphenol A] results in increased expression of MIER1 mRNA (PMID 28628672)
- [INS protein co-treated with Dexamethasone co-treated with 1-Methyl-3-isobutylxanthine co-treated with the compound co-treated with bisphenol A] results in increased expression of MIF4GD mRNA (PMID 28628672)
- [INS protein co-treated with Dexamethasone co-treated with 1-Methyl-3-isobutylxanthine co-treated with the compound co-treated with bisphenol A] results in increased expression of MIR1915HG mRNA (PMID 28628672)
- [INS protein co-treated with Dexamethasone co-treated with 1-Methyl-3-isobutylxanthine co-treated with the compound co-treated with bisphenol A] results in increased expression of MIS12 mRNA (PMID 28628672)
- [INS protein co-treated with Dexamethasone co-treated with 1-Methyl-3-isobutylxanthine co-treated with the compound co-treated with bisphenol A] results in increased expression of MKRN1 mRNA (PMID 28628672)
- [INS protein co-treated with Dexamethasone co-treated with 1-Methyl-3-isobutylxanthine co-treated with the compound co-treated with bisphenol A] results in increased expression of MMD mRNA (PMID 28628672)
- [INS protein co-treated with Dexamethasone co-treated with 1-Methyl-3-isobutylxanthine co-treated with the compound co-treated with bisphenol A] results in increased expression of MMP19 mRNA (PMID 28628672)
- [INS protein co-treated with Dexamethasone co-treated with 1-Methyl-3-isobutylxanthine co-treated with the compound co-treated with bisphenol A] results in increased expression of MOB3B mRNA (PMID 28628672)
- [INS protein co-treated with Dexamethasone co-treated with 1-Methyl-3-isobutylxanthine co-treated with the compound co-treated with bisphenol A] results in increased expression of MOSPD3 mRNA (PMID 28628672)
- [INS protein co-treated with Dexamethasone co-treated with 1-Methyl-3-isobutylxanthine co-treated with the compound co-treated with bisphenol A] results in increased expression of MPPE1 mRNA (PMID 28628672)
- [INS protein co-treated with Dexamethasone co-treated with 1-Methyl-3-isobutylxanthine co-treated with the compound co-treated with bisphenol A] results in increased expression of MRPL34 mRNA (PMID 28628672)
- [INS protein co-treated with Dexamethasone co-treated with 1-Methyl-3-isobutylxanthine co-treated with the compound co-treated with bisphenol A] results in increased expression of MSRB2 mRNA (PMID 28628672)
- [INS protein co-treated with Dexamethasone co-treated with 1-Methyl-3-isobutylxanthine co-treated with the compound co-treated with bisphenol A] results in increased expression of MTMR12 mRNA (PMID 28628672)
- [INS protein co-treated with Dexamethasone co-treated with 1-Methyl-3-isobutylxanthine co-treated with the compound co-treated with bisphenol A] results in increased expression of MTURN mRNA (PMID 28628672)
- [INS protein co-treated with Dexamethasone co-treated with 1-Methyl-3-isobutylxanthine co-treated with the compound co-treated with bisphenol A] results in increased expression of MXRA5 mRNA (PMID 28628672)
- [INS protein co-treated with Dexamethasone co-treated with 1-Methyl-3-isobutylxanthine co-treated with the compound co-treated with bisphenol A] results in increased expression of MYO1D mRNA (PMID 28628672)
- [INS protein co-treated with Dexamethasone co-treated with 1-Methyl-3-isobutylxanthine co-treated with the compound co-treated with bisphenol A] results in increased expression of N6AMT2 mRNA (PMID 28628672)
- [INS protein co-treated with Dexamethasone co-treated with 1-Methyl-3-isobutylxanthine co-treated with the compound co-treated with bisphenol A] results in increased expression of NAA30 mRNA (PMID 28628672)
- [INS protein co-treated with Dexamethasone co-treated with 1-Methyl-3-isobutylxanthine co-treated with the compound co-treated with bisphenol A] results in increased expression of NABP1 mRNA (PMID 28628672)
- [INS protein co-treated with Dexamethasone co-treated with 1-Methyl-3-isobutylxanthine co-treated with the compound co-treated with bisphenol A] results in increased expression of NANOS1 mRNA (PMID 28628672)
- [INS protein co-treated with Dexamethasone co-treated with 1-Methyl-3-isobutylxanthine co-treated with the compound co-treated with bisphenol A] results in increased expression of NAP1L1 mRNA (PMID 28628672)
- [INS protein co-treated with Dexamethasone co-treated with 1-Methyl-3-isobutylxanthine co-treated with the compound co-treated with bisphenol A] results in increased expression of NAP1L3 mRNA (PMID 28628672)
- [INS protein co-treated with Dexamethasone co-treated with 1-Methyl-3-isobutylxanthine co-treated with the compound co-treated with bisphenol A] results in increased expression of ND6 mRNA (PMID 28628672)
- [INS protein co-treated with Dexamethasone co-treated with 1-Methyl-3-isobutylxanthine co-treated with the compound co-treated with bisphenol A] results in increased expression of NDN mRNA (PMID 28628672)
- [INS protein co-treated with Dexamethasone co-treated with 1-Methyl-3-isobutylxanthine co-treated with the compound co-treated with bisphenol A] results in increased expression of NDUFC2 mRNA (PMID 28628672)
- [INS protein co-treated with Dexamethasone co-treated with 1-Methyl-3-isobutylxanthine co-treated with the compound co-treated with bisphenol A] results in increased expression of NEK9 mRNA (PMID 28628672)
- [INS protein co-treated with Dexamethasone co-treated with 1-Methyl-3-isobutylxanthine co-treated with the compound co-treated with bisphenol A] results in increased expression of NELFA mRNA (PMID 28628672)
- [INS protein co-treated with Dexamethasone co-treated with 1-Methyl-3-isobutylxanthine co-treated with the compound co-treated with bisphenol A] results in increased expression of NFE2L1 mRNA (PMID 28628672)
- [INS protein co-treated with Dexamethasone co-treated with 1-Methyl-3-isobutylxanthine co-treated with the compound co-treated with bisphenol A] results in increased expression of NFKBIA mRNA (PMID 28628672)
- [INS protein co-treated with Dexamethasone co-treated with 1-Methyl-3-isobutylxanthine co-treated with the compound co-treated with bisphenol A] results in increased expression of NFYB mRNA (PMID 28628672)
- [INS protein co-treated with Dexamethasone co-treated with 1-Methyl-3-isobutylxanthine co-treated with the compound co-treated with bisphenol A] results in increased expression of NGFR mRNA (PMID 28628672)
- [INS protein co-treated with Dexamethasone co-treated with 1-Methyl-3-isobutylxanthine co-treated with the compound co-treated with bisphenol A] results in increased expression of NHLRC3 mRNA (PMID 28628672)
- [INS protein co-treated with Dexamethasone co-treated with 1-Methyl-3-isobutylxanthine co-treated with the compound co-treated with bisphenol A] results in increased expression of NICN1 mRNA (PMID 28628672)

Compound: Indomethacin (MeSH D007213)
